Caption: Proposed model highlighting UPR (unfolded protein response) pathway with pro-apoptotic and anti-apoptotic protein signatures triggered by ER stress in alcohol treated monocyte derived dendritic cell.
Paper: Implications of ER Stress, the Unfolded Protein Response and Pro-and Anti-apoptotic Protein Fingerprints in Human Monocyte Derived-Dendritic Cells treated with Alcohol. Nawal M. Boukli, et al. Alcohol Clin Exp Res. ;34(12):2081-2088. PMC2988982, F3
Pathway figure: Proposed model highlighting UPR (unfolded protein response) pathway with pro-apoptotic and anti-apoptotic protein signatures triggered by ER stress in alcohol treated monocyte derived dendritic cell
